OptFlux repository model iVW583: Glutamate and glutamine metabolism
Organism: an organism that the file does not name
13 reactions and 12 genes.

1. glutathione-disulfide reductase (661), EC 1.8.1.7
   NADP + 2 RGT <-> NADPH + OGT  (cytoplasm)
   Genes: Contig1022.orf2

2. glutathione-disulfide reductase (662), EC 1.8.1.7
   NADP + 2 RGT <-> NADPH + OGT  (cytoplasm)
   Genes: Contig1748.orf5

3. 1-pyrroline-5-carboxylate dehydrogenase (663), EC 1.5.1.12
   NAD + P5C -> GLU + NADH  (cytoplasm)
   Genes: Contig1493.orf3

4. aspartate transaminase (668), EC 2.6.1.1
   4HPP + GLU -> AKG + TYR  (cytoplasm)
   Genes: Contig1912.orf5

5. aspartate transaminase (669), EC 2.6.1.1
   GLU + PHPYR <-> AKG + PHE  (cytoplasm)
   Genes: Contig1912.orf5

6. glutamate racemase (670), EC 5.1.1.3
   DGLUTAMATE <-> GLU  (cytoplasm)
   Genes: Contig1916.orf10

7. 1-pyrroline-5-carboxylate dehydrogenase (664), EC 1.5.1.12
   NAD + P5C -> GLU + NADH  (cytoplasm)
   Genes: Contig1562.orf2

8. 1-pyrroline-5-carboxylate dehydrogenase (665), EC 1.5.1.12
   NAD + P5C -> GLU + NADH  (cytoplasm)
   Genes: Contig1569.orf2

9. 1-pyrroline-5-carboxylate dehydrogenase (666), EC 1.5.1.12
   NAD + P5C -> GLU + NADH  (cytoplasm)
   Genes: Contig1737.orf2

10. NAD synthase (glutamine-hydrolysing) (667), EC 6.3.5.1
   ATP + GLN + NAAD -> AMP + GLU + NAD + PPI  (cytoplasm)
   Genes: Contig1783.orf4

11. 1-pyrroline-5-carboxylate dehydrogenase (671), EC 1.5.1.12
   NAD + P5C -> GLU + NADH  (cytoplasm)
   Genes: Contig1987.orf2

12. 1-pyrroline-5-carboxylate dehydrogenase (672), EC 1.5.1.12
   NAD + P5C -> GLU + NADH  (cytoplasm)
   Genes: Contig2064.orf6

13. 1-pyrroline-5-carboxylate dehydrogenase (673), EC 1.5.1.12
   NAD + P5C -> GLU + NADH  (cytoplasm)
   Genes: Contig2139.orf34

Genes: Contig1022.orf2, Contig1748.orf5, Contig1493.orf3, Contig1562.orf2, Contig1569.orf2, Contig1737.orf2, Contig1783.orf4, Contig1912.orf5, Contig1916.orf10, Contig1987.orf2, Contig2064.orf6, Contig2139.orf34